Blood Glucose
Homo sapiens, Comparative Toxicogenomics Database, MeSH D001786

Blood Glucose results in increased secretion of protein:
- INS (PMID 15756539)

Interactions in context:
- AHR protein inhibits the reaction [INS protein results in decreased abundance of Blood Glucose] (PMID 25734695)
- AHR protein promotes the reaction [3,4,3',4'-tetrachlorobiphenyl inhibits the reaction [INS protein results in decreased abundance of Blood Glucose]] (PMID 25734695)
- ALPK1 protein promotes the reaction [Streptozocin results in increased abundance of Blood Glucose] (PMID 27542954)
- SOD1 protein inhibits the reaction [Blood Glucose results in increased cleavage of CASP3 protein] (PMID 22425406)
- SOD1 protein inhibits the reaction [Blood Glucose results in increased cleavage of CASP8 protein] (PMID 22425406)
- N-(oxo-5,6-dihydrophenanthridin-2-yl)-N,N-dimethylacetamide hydrochloride inhibits the reaction [PLAT protein promotes the reaction [[Oxygen deficiency co-treated with Blood Glucose deficiency] results in increased degradation of CDH5 protein]] (PMID 23876515)
- PLAT protein promotes the reaction [[Oxygen deficiency co-treated with Blood Glucose deficiency] results in increased degradation of CDH5 protein] (PMID 23876515)
- [INS protein results in decreased abundance of Blood Glucose] which results in decreased activity of GSR protein (PMID 20620209)
- 3,4,3',4'-tetrachlorobiphenyl inhibits the reaction [INS protein results in decreased abundance of Blood Glucose] (PMID 25734695)
- INS protein affects the abundance of Blood Glucose (PMID 21680998)
- INS protein modified form affects the abundance of Blood Glucose (PMID 16362452)
- INS protein results in decreased abundance of Blood Glucose (PMID 25734695)
- INS results in decreased abundance of Blood Glucose (PMID 20620209)
- [Oxygen deficiency co-treated with Blood Glucose deficiency] results in increased expression of MMP2 mRNA (PMID 31816286)
- [Oxygen deficiency co-treated with Blood Glucose deficiency] results in increased expression of MMP2 protein (PMID 31816286)
- zafirlukast inhibits the reaction [[Oxygen deficiency co-treated with Blood Glucose deficiency] results in increased expression of MMP2 mRNA] (PMID 31816286)
- zafirlukast inhibits the reaction [[Oxygen deficiency co-treated with Blood Glucose deficiency] results in increased expression of MMP2 protein] (PMID 31816286)
- [Oxygen deficiency co-treated with Blood Glucose deficiency] results in increased expression of MMP9 mRNA (PMID 31816286)
- [Oxygen deficiency co-treated with Blood Glucose deficiency] results in increased expression of MMP9 protein (PMID 31816286)
- zafirlukast inhibits the reaction [[Oxygen deficiency co-treated with Blood Glucose deficiency] results in increased expression of MMP9 mRNA] (PMID 31816286)
- zafirlukast inhibits the reaction [[Oxygen deficiency co-treated with Blood Glucose deficiency] results in increased expression of MMP9 protein] (PMID 31816286)
- SOD1 protein inhibits the reaction [Blood Glucose results in increased expression of NOS2 mRNA] (PMID 22425406)
- SOD1 protein inhibits the reaction [Blood Glucose results in increased expression of NOS2 protein] (PMID 22425406)
- [NR5A2 protein results in decreased susceptibility to Dietary Fats] which results in decreased abundance of Blood Glucose (PMID 29515023)
- [Oxygen deficiency co-treated with Blood Glucose deficiency] results in decreased expression of OCLN mRNA (PMID 31816286)
- [Oxygen deficiency co-treated with Blood Glucose deficiency] results in decreased expression of OCLN protein (PMID 31816286)
- zafirlukast inhibits the reaction [[Oxygen deficiency co-treated with Blood Glucose deficiency] results in decreased expression of OCLN mRNA] (PMID 31816286)
- zafirlukast inhibits the reaction [[Oxygen deficiency co-treated with Blood Glucose deficiency] results in decreased expression of OCLN protein] (PMID 31816286)
- [N-(oxo-5,6-dihydrophenanthridin-2-yl)-N,N-dimethylacetamide hydrochloride co-treated with PLAT protein] inhibits the reaction [[Oxygen deficiency co-treated with Blood Glucose deficiency] results in increased expression of VCAM1 protein] (PMID 29651748)
- N-(oxo-5,6-dihydrophenanthridin-2-yl)-N,N-dimethylacetamide hydrochloride inhibits the reaction [PLAT protein promotes the reaction [[Oxygen deficiency co-treated with Blood Glucose deficiency] results in increased degradation of TJP1 protein]] (PMID 23876515)
- PLAT protein promotes the reaction [[Oxygen deficiency co-treated with Blood Glucose deficiency] results in increased degradation of TJP1 protein] (PMID 23876515)
- PON2 gene polymorphism affects the abundance of Blood Glucose (PMID 9329371)
- [Oxygen deficiency co-treated with Blood Glucose deficiency] results in decreased expression of TJP1 mRNA (PMID 31816286)
- [Oxygen deficiency co-treated with Blood Glucose deficiency] results in decreased expression of TJP1 protein (PMID 31816286)
- zafirlukast inhibits the reaction [[Oxygen deficiency co-treated with Blood Glucose deficiency] results in decreased expression of TJP1 mRNA] (PMID 31816286)
- zafirlukast inhibits the reaction [[Oxygen deficiency co-treated with Blood Glucose deficiency] results in decreased expression of TJP1 protein] (PMID 31816286)

Effects on cell and tissue processes:
- [Oxygen deficiency co-treated with Blood Glucose deficiency] results in decreased establishment of endothelial barrier, in Brain, Microvessels, Endothelial Cells (PMID 31816286)
- zafirlukast inhibits the reaction [[Oxygen deficiency co-treated with Blood Glucose deficiency] results in decreased establishment of endothelial barrier], in Brain, Microvessels, Endothelial Cells (PMID 31816286)
- [[Air Pollutants results in increased abundance of Nitrogen Dioxide] which affects glucose homeostasis] which affects the abundance of Blood Glucose, in Blood (PMID 32552747)
- [[Air Pollutants results in increased abundance of Particulate Matter] which affects glucose homeostasis] which affects the abundance of Blood Glucose, in Blood (PMID 32552747)
- [[bexagliflozin affects glucose metabolic process] which affects glucose homeostasis] which results in decreased abundance of Blood Glucose, in Blood (PMID 31101403, 31161692)
- [[Endocrine Disruptors results in increased abundance of tribromodiphenyl ether 28] which affects glucose homeostasis] which results in increased abundance of Blood Glucose, in Blood (PMID 34425642)
- [[HECTD4 gene SNP affects the susceptibility to Ethanol] which results in decreased glucose homeostasis] which results in decreased abundance of Blood Glucose, in Serum (PMID 35713687)
- [perfluorodecanoic acid affects glucose homeostasis] which affects the abundance of Blood Glucose, in Plasma (PMID 33984575)
- [perfluorohexanesulfonic acid affects glucose homeostasis] which affects the abundance of Blood Glucose, in Plasma (PMID 33984575)
- [perfluoro-n-heptanoic acid affects glucose homeostasis] which affects the abundance of Blood Glucose, in Plasma (PMID 33984575)
- [perfluoro-n-nonanoic acid affects glucose homeostasis] which affects the abundance of Blood Glucose, in Plasma (PMID 33984575)
- [2-ethylhexyldiphenylphosphate affects glucose metabolic process] which results in decreased abundance of Blood Glucose, in Plasma (PMID 37042841)
- [di-n-butylphosphoric acid affects glucose metabolic process] which results in increased abundance of Blood Glucose, in Plasma (PMID 37042841)
- [perfluorooctanoic acid affects glucose metabolic process] which affects the abundance of Blood Glucose, in Plasma (PMID 33993001)
- [triphenyl phosphate affects glucose metabolic process] which results in increased abundance of Blood Glucose, in Plasma (PMID 37042841)
- [Oxygen deficiency co-treated with Blood Glucose deficiency] results in increased positive regulation of extracellular matrix disassembly, in Brain, Microvessels, Endothelial Cells (PMID 31816286)
- zafirlukast inhibits the reaction [[Oxygen deficiency co-treated with Blood Glucose deficiency] results in increased positive regulation of extracellular matrix disassembly], in Brain, Microvessels, Endothelial Cells (PMID 31816286)
- [acipimox results in decreased positive regulation of glucose import] which results in increased abundance of Blood Glucose, in Blood (PMID 25352640)
- [Oxygen deficiency co-treated with Blood Glucose deficiency] results in increased positive regulation of NF-kappaB transcription factor activity, in Brain, Microvessels, Endothelial Cells (PMID 31816286)
- zafirlukast inhibits the reaction [[Oxygen deficiency co-treated with Blood Glucose deficiency] results in increased positive regulation of NF-kappaB transcription factor activity], in Brain, Microvessels, Endothelial Cells (PMID 31816286)
- [Oxygen deficiency co-treated with Blood Glucose deficiency] results in increased positive regulation of protein localization to nucleus, in Brain, Microvessels, Endothelial Cells (PMID 31816286)
- [[Oxygen deficiency co-treated with Blood Glucose deficiency] results in increased positive regulation of protein localization to nucleus] which affects the localization of RELA protein, in Brain, Microvessels, Endothelial Cells (PMID 31816286)
- zafirlukast inhibits the reaction [[Oxygen deficiency co-treated with Blood Glucose deficiency] results in increased positive regulation of protein localization to nucleus], in Brain, Microvessels, Endothelial Cells (PMID 31816286)
- zafirlukast inhibits the reaction [[[Oxygen deficiency co-treated with Blood Glucose deficiency] results in increased positive regulation of protein localization to nucleus] which affects the localization of RELA protein], in Brain, Microvessels, Endothelial Cells (PMID 31816286)
- [N-(oxo-5,6-dihydrophenanthridin-2-yl)-N,N-dimethylacetamide hydrochloride co-treated with PLAT protein] inhibits the reaction [[Oxygen deficiency co-treated with Blood Glucose deficiency] results in increased positive regulation of vasoconstriction], in Middle Cerebral Artery (PMID 29651748)
- SOD1 protein inhibits the reaction [Blood Glucose results in increased protein nitrosylation], in Embryo, Mammalian, Tissues (PMID 22425406)
- [[Air Pollutants results in increased abundance of Nitrogen Dioxide] which affects regulation of glucose metabolic process] which affects the abundance of Blood Glucose, in Blood (PMID 32552747)
- [[Air Pollutants results in increased abundance of Particulate Matter] which affects regulation of glucose metabolic process] which affects the abundance of Blood Glucose, in Blood (PMID 29269753, 32552747)
